Reaction: H2O2 + 2 p-Anisidine <-> 2 H2O + 2 4-Methoxyanilino radical (SABIO-RK)

Armoracia rusticana: peroxidase (EC 1.11.1.7). Source: Differential substrate behaviour of phenol and aniline derivatives during oxidation by horseradish peroxidase: kinetic evidence for a two-step mechanism (PMID 15158733).
  p-Anisidine + H2O2 => H2O + 4-Methoxyanilino radical; rate law Ping Pong Uni-Uni Bi-Bi; pH 7; Km(p-Anisidine) 0.00043 ± 4e-05 M, kcat 433 ± 30 s^-1, rate const. 1e+06 ± 6e+04 M^-1 s^-1, rate const. 541 ± 62 s^-1, Km(H2O2) 2.547e-05 ± 2.74e-06 M, concentration(unknown compound) 5e-10 to 1e-08 M